Novel pathways of apolipoprotein A-I metabolism in HDL of different sizes in humans
Novel pathways of apolipoprotein A-I metabolism in HDL of different sizes in humans. Carlos O. Mendivil, et al. Arterioscler Thromb Vasc Biol. ;36(1):156-165. PMC4690755, F6

ApoA-I is secreted by hepatocytes variably lipidated with phospholipid and unesterified cholesterol, and interacts with ABCA1 to take up more unesterified cholesterol and form nascent HDL in a range of sizes. Exposure to LCAT in the hepatic lymphatics and sinusoids esterifies the cholesterol to form an HDL core of cholesterol ester while the size of most of the HDL does not enlarge enough to become a larger subfraction. HDL in these discrete sizes enters the systemic circulation, and then escapes to the interstitial space or lymphatic system. In these extravascular-extrahepatic spaces, very small, medium, large and very large HDL take up and esterify free cholesterol from cells. Simultaneously or right after HDL goes back to the systemic circulation, CETP catalyzes the exchange of recently formed cholesterol esters for triglycerides present in apoB lipoproteins. Circulating HDL may come into contact with SRB1 on hepatocytes, which selectively takes up cholesterol ester from HDL. HDL particles do not experience major changes in size because the influx of cholesterol from cells is balanced by the efflux of cholesterol esters from each HDL particle by the CETP and SRB1 pathways. Hepatic lipase, acting on the triglyceride from the CETP reaction, also may maintain stability of size. This cycle of HDL circulation between plasma and the extravascular space can be repeated many times over several days. In the vascular or extravascular space, small-discoidal HDL can, in a minor pathway, take up and esterify cholesterol from cells, becoming large or very large HDL. In a process facilitated by plasma PLTP, HL, CETP and LCAT, medium size HDL particles experience fusion to generate new small-discoidal HDL and perhaps new medium or large HDL. All HDL size subspecies can be cleared from circulation via holoparticle uptake. Reverse cholesterol transport can be accomplished by coupling cholesterol uptake from cells with CETP-mediated cholesterol ester transfer to apoB lipoproteins and SRB1-mediated selective CE uptake by the liver, without transforming the size of the individual HDL.ABCA1: ATP-binding cassette transporter A1, FC: Free cholesterol, CE: Cholesterol esters, TG: Triglycerides, CETP: Cholesterol-ester transfer protein, PLTP: Phospholipid transfer protein, HL: Hepatic lipase, LCAT: Lecithin-cholesterol acyltransferase, SRB1: scavenger receptor B1. VS: very small discoidal; M: medium; L: large; VL: very large size HDL subfractions.

Text mining of the figure suggests these Homo sapiens genes: LCAT, ABCA1, ABCG1, ABCG4, TG, PLTP, CETP
